Complex: Laminin221-nidogen complex
Organism: Mus musculus
Complex Portal accession: CPX-1286
Also called: Laminin-entactin complex; Laminin211-nidogen1 complex; Laminin-nidogen complex
Assembly: Heterotetramer

An extracellular matrix complex responsible for basement membrane stabilization and cell-matrix adhesion. Crosslinking of the nidogen subunit from one complex to a laminin arm of a second by tissue transglutaminases forms large assemblies. Facilitates cell adhesion by binding collagens (e.g. collagen type I, CPX-2956 or collagen type IV, CPX-2959) and integrins (e.g. alpha3beta1, CPX-3117 or alphavbeta3, CPX-3035). May modify type I collagen scaffolds and thereby enhance myotube formation.

Properties: Nidogen binds laminin epidermal-growth-factor-like (LE) modules via its six-bladed beta-propeller domain. Laminin-gamma1 Asn-835 is crucial for this interaction. The complex binds cell membrane proteins (e.g. integrins) via the nidogen subunit and the long arm of the laminin complex.

Gene Ontology: regulation of basement membrane organization (GO:0110011); calcium ion binding (GO:0005509); protein complex involved in cell-matrix adhesion (GO:0098637); basement membrane (GO:0005604); positive regulation of muscle cell differentiation (GO:0051149); positive regulation of cell adhesion (GO:0045785); positive regulation of integrin-mediated signaling pathway (GO:2001046); collagen binding (GO:0005518); integrin binding (GO:0005178); extracellular matrix structural constituent (GO:0005201)

Components:
1. the complex Laminin-221 complex (CPX-3011), 1 copy
2. Nid1 (Nidogen-1, UniProt P10493), 1 copy

All protein subunits: Lama2, Lamb2, Lamc1, Nid1
PDB structures: 1NPE
Evidence: biological system reconstruction evidence based on inference from background scientific knowledge used in manual assertion (ECO:0005547)
References: PMID 25387007, PMID 7556571, PMID 24727304, PMID 1350783, PMID 3109910